Regulon: FliX regulon
Species: Escherichia coli K-12 MG1655
Database: RegulonDB 14.5
Encoded by: fliX
Also called: FliX
Regulator type: small RNA
Targets: 12 genes (0 activated, 12 repressed, 0 both)
Sequences: binding site in capitals, flanks in lower case

Regulated transcription units and genes:
- fliC: fliC, flagellar filament structural protein
    repressor, site acggcgtgaaCGTGCTGGCAAAaaatggctcc at 412.5 from the first gene; weak evidence (inferred by computational analysis; inferred from expression pattern; inferred from high throughput direct assay). PMID 37843988
- rpsJ-rplCDWB-rpsS-rplV-rpsC-rplP-rpmC-rpsQ: rpsJ, 30S ribosomal subunit protein S10; rplC, 50S ribosomal subunit protein L3; rplD, 50S ribosomal subunit protein L4; rplW, 50S ribosomal subunit protein L23; rplB, 50S ribosomal subunit protein L2; rpsS, 30S ribosomal subunit protein S19; rplV, 50S ribosomal subunit protein L22; rpsC, 30S ribosomal subunit protein S3; rplP, 50S ribosomal subunit protein L16; rpmC, 50S ribosomal subunit protein L29; rpsQ, 30S ribosomal subunit protein S17
    repressor, site acgctggttcGCGTTGTAGAGAAAgcggttctgt at 4937.5 from the first gene; strong evidence (inferred by computational analysis; inferred from expression pattern; site mutation; inferred from physical interaction; inferred from high throughput direct assay). PMID 37843988
    repressor, site ttgaactgttTGCTGACGttaaaaaagt at 649.5 from the first gene; strong evidence (inferred by computational analysis; inferred from expression pattern; site mutation; inferred from physical interaction; inferred from high throughput direct assay). PMID 37843988
    repressor, site acttatcgcgGCCACGCTGCTGATAAAaaagcgaaga at 2996.0 from the first gene; strong evidence (inferred by computational analysis; inferred from expression pattern; site mutation; inferred from physical interaction; inferred from high throughput direct assay). PMID 37843988
